Left side:
- CDP-N,N-dimethylethanolamine [CDP-N,N-dimethylethanolamine(1−)]: CHEBI:65117; formula C13H23N4O11P2, charge -1; SMILES C[NH+](C)CCOP(=O)([O-])OP(=O)([O-])OC[C@H]1O[C@@H](n2ccc(N)nc2=O)[C@H](O)[C@@H]1O
- a 1,2-diacyl-sn-glycerol [1,2-diacyl-sn-glycerol]: CHEBI:17815; formula C5H6O5R2, charge 0; SMILES [1*]C(=O)OC[C@H](CO)OC([2*])=O
Right side:
- a 1,2-diacyl-sn-glycero-3-phospho-N,N-dimethylethanolamine [1,2-diacyl-sn-glycero-3-phospho-N,N-dimethylethanolamine zwitterion]: CHEBI:64572; formula C9H16NO8PR2, charge 0; SMILES [1*]C(=O)OC[C@H](COP(=O)([O-])OCC[NH+](C)C)OC([2*])=O
- CMP [cytidine 5'-monophosphate(2−)]: CHEBI:60377; formula C9H12N3O8P, charge -2; SMILES Nc1ccn([C@@H]2O[C@H](COP(=O)([O-])[O-])[C@@H](O)[C@H]2O)c(=O)n1
- H(+) [hydron]: CHEBI:15378; formula H, charge 1; SMILES [H+]
Reaction SMILES (left to right): C[NH+](C)CCOP(=O)([O-])OP(=O)([O-])OC[C@H]1O[C@@H](N2C=CC(N)=NC2=O)[C@H](O)[C@@H]1O.[1*]C(=O)OC[C@H](CO)OC([2*])=O>>[1*]C(=O)OC[C@H](COP(=O)([O-])OCC[NH+](C)C)OC([2*])=O.NC1=NC(=O)N([C@@H]2O[C@H](COP(=O)([O-])[O-])[C@@H](O)[C@H]2O)C=C1.[H+]
Status: approved, chemically balanced.

Enzymes curated in Swiss-Prot (2 proteins, 1 organisms):
- Saccharomyces cerevisiae (strain ATCC 204508 / S288c) (Baker's yeast): CPT1, Cholinephosphotransferase 1 (P17898; physiological direction left-to-right; experimental; PMID:1847919); EPT1, Choline/ethanolaminephosphotransferase 1 (P22140; physiological direction left-to-right; experimental; PMID:1847919)

Literature: PMID:1847919

These participants make up RHEA:33775: CDP-N,N-dimethylethanolamine + a 1,2-diacyl-sn-glycerol = a 1,2-diacyl-sn-glycero-3-phospho-N,N-dimethylethanolamine + CMP + H(+)
